MNXR103069: Inorganic triphosphatase

Reaction: diphosphate + phosphate = triphosphate + H2O
Mass and charge balanced.
Compounds:
- diphosphate (MNXM11; chebi:33019), HO7P2, charge -3, SMILES [H]OP(=O)([O-])OP(=O)([O-])[O-]
- phosphate (MNXM9; chebi:43474), HO4P, charge -2, SMILES [H]OP(=O)([O-])[O-]
- triphosphate (MNXM332; chebi:18036), O10P3, charge -5, SMILES O=P([O-])([O-])OP(=O)([O-])OP(=O)([O-])[O-]
- H2O (WATER; mnx:WATER), H2O, charge 0, SMILES [H]O[H]
EC numbers: 2.5.1.6 (methionine adenosyltransferase); 3.6.1.1 (inorganic diphosphatase); 3.6.1.25 (triphosphatase); 3.6.1.28 (thiamine-triphosphatase)

The same reaction in each source database:
- BiGG PPA2 (Inorganic triphosphatase): H+ + Phosphate + Diphosphate = H2O H2O + Inorganic triphosphate
- BiGG PPA2m (Inorganic triphosphatase, mitochondrial): H+ + Phosphate + Diphosphate = H2O H2O + Inorganic triphosphate
- KEGG R00138 (triphosphate phosphohydrolase): Triphosphate + H2O <=> Diphosphate + Orthophosphate
- MetaCyc TRIPHOSPHATASE-RXN: triphosphate + H2O => diphosphate + phosphate + H+
- Rhea 14157: triphosphate + H2O = phosphate + diphosphate
- SABIO-RK 707: H2O + Triphosphate = Phosphate + Diphosphate
- ModelSEED rxn00106 (Triphosphate phosphohydrolase; R00138; inorganic triphosphatase; triphosphatase; triphosphate phosphohydrolase): H2O + Triphosphate = Phosphate + PPi + H+
- VMH PPA2: Water + triphosphate(5-) => h + hydrogenphosphate + Diphosphate
- VMH PPA2m: Water + triphosphate(5-) => h + hydrogenphosphate + Diphosphate
